SERPINI1 (serpin peptidase inhibitor, clade I (neuroserpin), member 1)
Signalling relations curated in SPIKE. Organism: Homo sapiens.

Interacts with: PLAT (IP) [PMID 16189514]